# 7BS non-methyltransferases
Organism: Homo sapiens
Source: HGNC, mainclass

Members (5):
- NDUFAF5, SAMTOR, SMS, SRM, TRMT12